Caption: The complex interplay between cells, inflammatory factors, AGEs and RAGE leading to elevated fracture risk in diabetes. Diabetes reduces osteoblast production while promoting myeloid skewing from hematopoietic stem cells, notably via RAGE signaling, favoring the production of osteoclast precursors. RAGE initiates a self-sustaining pro-inflammatory response which promotes differentiation of osteoclast precursors into fully mature osteoclasts that express high levels of RAGE. Osteoclast differentiation is further facilitated by RANKL up-regulation, initiating osteoclast maturation signals when interacting with RANK, which is promoted by RAGE signaling from osteocytes and osteoblasts. However (see text for details), AGEs can also negatively affect osteoclast maturation via RAGE-independent mechanisms. In contrast, the Wnt pathway is inhibited either directly by RAGE signaling or by its upregulation of sclerostin produced by osteocytes, therefore provoking an imbalance in favor of bone matrix degradation. Glycation of the organic matrix itself leads to structural changes such as matrix stiffening, increasing brittle fracture risks and impairing bone remodeling.
Paper: Crosstalk Between Senescent Bone Cells and the Bone Tissue Microenvironment Influences Bone Fragility During Chronological Age and in Diabetes. Thibault Teissier, et al. Front Physiol. 2022;13:812157. PMC8978545, F3
Pathway figure: Crosstalk Between Senescent Bone Cells and the Bone Tissue Microenvironment Influences Bone Fragility During Chronological Age and in Diabetes
